One subsystem of OptFlux repository model iCM925, a genome-scale metabolic model of an organism that the file does not name: 3 reactions and 7 genes.

1. Homoserine O-succinyltransferase, EC 2.3.1.46
   hom-L + succoa -> coa + suchms  (cytoplasm)
   Genes: Cbei_1279

2. Serine O-acetyltransferase, EC 2.3.1.30
   accoa + ser-L <-> acser + coa  (cytoplasm)
   Genes: Cbei_0247 or Cbei_0578

3. Cysteine synthase, EC 2.5.1.47, 2.5.1.65
   acser + h2s -> ac + cys-L + h  (cytoplasm)
   Genes: Cbei_4356 or Cbei_0577 or Cbei_0622 or Cbei_0630

Subsystem: Cysteine and methionine metabolism /// Sulfur metabolism